L-tryptophan biosynthesis in Coxiella burnetii (strain CbuK_Q154) (Coxiella burnetii (strain Q154))

Class: Amino-acid biosynthesis

Sub-pathway: L-tryptophan from chorismate
Step 5 of 5: Tryptophan synthase alpha chain, gene trpA (CbuK_1023), UniProt B6J7I2, EC 4.2.1.20
  (1S,2R)-1-C-(indol-3-yl)glycerol 3-phosphate + L-serine = D-glyceraldehyde 3-phosphate + L-tryptophan + H2O [RHEA:10532]
  Evidence for the pathway: by sequence model
